Pathway figure: Sexual Fate Change of XX Germ Cells Caused by the Deletion of SMAD4 and STRA8 Independent of Somatic Sex Reprogramming
Paper: Sexual Fate Change of XX Germ Cells Caused by the Deletion of SMAD4 and STRA8 Independent of Somatic Sex Reprogramming. Quan Wu, et al. PLoS Biol. 2016 Sep;14(9):e1002553. PMC5015973, F8
Automatic matches of the figure's words to Homo sapiens gene names (unchecked): STRA8, SMAD4, NANOS2, NODAL

Caption: In the ovary, two signaling pathways are involved in germ cell fate determination; one is an RA-Stra8 pathway that initiates meiosis and the other is a SMAD4 pathway that is activated via a currently unknown factor. In the absence of SMAD4, germ cells fail to proceed through normal meiosis and fail to make any oocytes. SMAD4 acts in germ cells cell-autonomously and regulates the fate of female germ cells because loss of SMAD4 and STRA8 leads to the upregulation of Nodal and NANOS2 expression as well as other male-specific genes. In this situation, somatic cell fate was unchanged and germ cells in the DKO may determine their fate in a cell-autonomous manner or another common factor (X) from female somatic cells is also required.
